Curated chemical-gene interactions, Comparative Toxicogenomics Database
Organism: Homo sapiens

The compound results in decreased activity of protein:
- AKR1C1, AKR1C2, AKR1C3 (PMID 26362498)
- ABCB11 (PMID 24014644)

Interactions in context:
- the compound inhibits the reaction [ABCB11 protein results in increased transport of Taurocholic Acid] (PMID 24014644)
- CYP2C9 gene polymorphism results in decreased metabolism of the compound (PMID 10208645)
- CYP2C9 protein results in increased metabolism of the compound (PMID 10208645)

Compound: Glipizide (MeSH D005913)
